Organism: Aliivibrio fischeri (strain ATCC 700601 / ES114) (Vibrio fischeri)

Sub-pathway: 7,8-dihydroneopterin triphosphate from GTP
Step 1 of 1: GTP cyclohydrolase 1, gene folE (VF_1607), UniProt Q5E4E4, EC 3.5.4.16
  GTP + H2O = 7,8-dihydroneopterin 3'-triphosphate + formate + H(+) [RHEA:17473]
  Evidence for the pathway: by sequence model

Pathway: 7,8-dihydroneopterin triphosphate biosynthesis (cofactor biosynthesis) in Aliivibrio fischeri (strain ATCC 700601 / ES114) (Vibrio fischeri).
